# Translocator protein (gene TSPO, UniProt P30536, HMDBP02723, locus 22q13.31); also called Mitochondrial benzodiazepine receptor, PBR, PKBS, Peripheral-type benzodiazepine receptor

Organism: Homo sapiens
Location: Mitochondrion membrane; Multi-pass membrane protein
General function: Signal transduction mechanisms
Specific function: Responsible for the manifestation of peripheral-type benzodiazepine recognition sites and is most likely to comprise binding domains for benzodiazepines and isoquinoline carboxamides. May play a role in the transport of porphyrins and heme. Plays a role in the transport of cholesterol across mitochondrial membranes in steroidogenic cells
Domains: TspO_MBR (PF03073)

## Associated metabolites
Heme; Zolpidem; Lorazepam (PMID 17156911, 8787774, 1647706, 16959136); Temazepam (PMID 12850901, 16959136, 7911332); Alpha-hydroxyalprazolam (PMID 17139284, 17016423); Clorazepate (PMID 8787774); Triazolam (PMID 8787774); Zaleplon (PMID 17139284, 17016423); Clonazepam (PMID 10423168, 10558889, 1691678, 2364987, 2723642, 11752352); Chlormezanone (PMID 17139284, 17016423, 11752352); Zopiclone (PMID 17139284, 17016423); Flunitrazepam (PMID 1320691, 1651852, 1847384, 2723642, 9098698, 19443999); Ketazolam (PMID 11752352, 17631921, 11443263); Benzodiazepine

## Gene Ontology
Component: membrane part; intrinsic to membrane; integral to membrane; cell part

## References
PMID 15489334, PMID 10591208, PMID 15461802, PMID 1847678, PMID 7721091, PMID 16189298, PMID 9915832, PMID 16822554, PMID 17143515, PMID 11215759, PMID 11304832